Data on one enzyme class from the literature (BRENDA)
Natural substrates and products in Priestia megaterium: progesterone + NADPH + O2 -> 11alpha-hydroxyprogesterone + NADP+ + H2O [Shibahara 1979]; the enzyme is capable of converting useful pharmaceutical targets such as 3-oxo-DELTA4-steroids (e.g., testosterone, 11-deoxycorticosterone, androstenedione, and progesterone) mainly into their 15beta-hydroxy homologues. In addition, the enzyme hydroxylates progesterone to a minor extent at the 11alpha-, 9alpha-, and 6beta-positions [Nguyen 2012]; progesterone + AH2 + O2 -> 11alpha-hydroxyprogesterone + A + H2O [Nguyen 2012]
Substrates and products in Priestia megaterium: CYP106A2-catalyzed hydroxylations of progesterone at the 15beta-, 11alpha-, 9alpha-, and 6beta-positions [Nguyen 2012]
KM in Priestia megaterium: 0.02 mM for progesterone (pH not specified in the publication, 30°C, mutant A243V/A395I) [Nguyen 2012]; 0.026 mM for progesterone (pH not specified in the publication, 30°C, mutant A243V/A395W/G397K) [Nguyen 2012]; 0.028 mM for progesterone (pH not specified in the publication, 30°C, mutant D217V/A395I) [Nguyen 2012]; 0.032 mM for progesterone (pH not specified in the publication, 30°C, mutants A395I and M155I/F165L/A395I) [Nguyen 2012]; 0.038 mM for progesterone (pH not specified in the publication, 30°C, mutant T247V/A395I) [Nguyen 2012]; 0.039 mM for progesterone (pH not specified in the publication, 30°C, mutant T247W/A395W/G379K) [Nguyen 2012]; 0.046 mM for progesterone (pH not specified in the publication, 30°C, mutant A106T/A395I/R409L) [Nguyen 2012]; 0.048 mM for progesterone (pH not specified in the publication, 30°C, mutant A106T/A395W/G379K/R409L) [Nguyen 2012]; 0.052 mM for progesterone (pH not specified in the publication, 30°C, mutant T248V/A395I) [Nguyen 2012]; 0.055 mM for progesterone (pH not specified in the publication, 30°C, mutant A395W/G397K) [Nguyen 2012]; 0.084 mM for progesterone (pH not specified in the publication, 30°C, mutant T89N/A395I) [Nguyen 2012]; 0.091 mM for progesterone (pH not specified in the publication, 30°C, mutant A106T/A395I) [Nguyen 2012]; 0.109 mM for progesterone (pH not specified in the publication, 30°C, mutant T89N/A106T/A395I/R409L) [Nguyen 2012]; 0.203 mM for progesterone (pH not specified in the publication, 30°C, wild-type) [Nguyen 2012]
kcat in Priestia megaterium: 0.3 s-1 for progesterone (pH not specified in the publication, 30°C, wild-type) [Nguyen 2012]; 0.9 s-1 for progesterone (pH not specified in the publication, 30°C, mutant A243V/A395W/G397K) [Nguyen 2012]; 1.1 s-1 for progesterone (pH not specified in the publication, 30°C, mutant A243V/A395I) [Nguyen 2012]; 1.2 s-1 for progesterone (pH not specified in the publication, 30°C, mutant A395W/G397K) [Nguyen 2012]; 1.3 s-1 for progesterone (pH not specified in the publication, 30°C, mutant A395I) [Nguyen 2012]; 1.9 s-1 for progesterone (pH not specified in the publication, 30°C, mutant T247V/A395I) [Nguyen 2012]; 2.5 s-1 for progesterone (pH not specified in the publication, 30°C, mutant T89N/A106T/A395I/R409L) [Nguyen 2012]; 2.7 s-1 for progesterone (pH not specified in the publication, 30°C, mutant T247W/A395W/G379K) [Nguyen 2012]; 2.9 s-1 for progesterone (pH not specified in the publication, 30°C, mutant T89N/A395I) [Nguyen 2012]; 3.5 s-1 for progesterone (pH not specified in the publication, 30°C, mutant T248V/A395I) [Nguyen 2012]; 4.3 s-1 for progesterone (pH not specified in the publication, 30°C, mutant D217V/A395I) [Nguyen 2012]; 4.5 s-1 for progesterone (pH not specified in the publication, 30°C, mutant A106T/A395W/G379K/R409L) [Nguyen 2012]; 5 s-1 for progesterone (pH not specified in the publication, 30°C, mutant A106T/A395I) [Nguyen 2012]; 6.4 s-1 for progesterone (pH not specified in the publication, 30°C, mutant M155I/F165L/A395I) [Nguyen 2012]; 6.9 s-1 for progesterone (pH not specified in the publication, 30°C, mutant A106T/A395I/R409L) [Nguyen 2012]
kcat/KM in Priestia megaterium: 1.4 mM-1 s-1 for progesterone (pH not specified in the publication, 30°C, wild-type) [Nguyen 2012]; 21.7 mM-1 s-1 for progesterone (pH not specified in the publication, 30°C, mutant A395W/G397K) [Nguyen 2012]; 23.2 mM-1 s-1 for progesterone (pH not specified in the publication, 30°C, mutant T89N/A106T/A395I/R409L) [Nguyen 2012]; 34.2 mM-1 s-1 for progesterone (pH not specified in the publication, 30°C, mutant T89N/A395I) [Nguyen 2012]; 34.5 mM-1 s-1 for progesterone (pH not specified in the publication, 30°C, mutant A243V/A395W/G397K) [Nguyen 2012]; 42 mM-1 s-1 for progesterone (pH not specified in the publication, 30°C, mutants A395II) [Nguyen 2012]; 49.9 mM-1 s-1 for progesterone (pH not specified in the publication, 30°C, mutant T247V/A395I) [Nguyen 2012]; 53.1 mM-1 s-1 for progesterone (pH not specified in the publication, 30°C, mutant A243V/A395I) [Nguyen 2012]; 55.1 mM-1 s-1 for progesterone (pH not specified in the publication, 30°C, mutant A106T/A395I) [Nguyen 2012]; 66.8 mM-1 s-1 for progesterone (pH not specified in the publication, 30°C, mutant T248V/A395I) [Nguyen 2012]; 70.6 mM-1 s-1 for progesterone (pH not specified in the publication, 30°C, mutant T247W/A395W/G379K) [Nguyen 2012]; 93.4 mM-1 s-1 for progesterone (pH not specified in the publication, 30°C, mutant A106T/A395W/G379K/R409L) [Nguyen 2012]; 151.4 mM-1 s-1 for progesterone (pH not specified in the publication, 30°C, mutant A106T/A395I/R409L) [Nguyen 2012]; 151.5 mM-1 s-1 for progesterone (pH not specified in the publication, 30°C, mutant D217V/A395I) [Nguyen 2012]; 201.8 mM-1 s-1 for progesterone (pH not specified in the publication, 30°C, mutant M155I/F165L/A395I) [Nguyen 2012]
Localisation in Priestia megaterium: cytosol [Nguyen 2012]
Variants in Priestia megaterium: A106T/A395I (site-directed mutagenesis, the mutant shows 14.3fold higher regioselectivity for 11alpha-hydroxylation and 39.3fold increased catalytic efficiency compared to the wild-type enzyme) [Nguyen 2012]; A106T/A395I/R409L (site-directed mutagenesis, the mutant shows 12.6fold higher regioselectivity for 11alpha-hydroxylation and 108fold increased catalytic efficiency compared to the wild-type enzyme) [Nguyen 2012]; A106T/A395W/G379K/R409L (site-directed mutagenesis, the mutant shows higher regioselectivity for 11alpha-hydroxylation and increased catalytic efficiency compared to the wild-type enzyme) [Nguyen 2012]; A243V/A395I (site-directed mutagenesis, the mutant shows higher regioselectivity for 11alpha-hydroxylation and increased catalytic efficiency compared to the wild-type enzyme) [Nguyen 2012]; A243V/A395W/G397K (site-directed mutagenesis, the mutant shows higher regioselectivity for 11alpha-hydroxylation and increased catalytic efficiency compared to the wild-type enzyme) [Nguyen 2012]; A395I (site-directed mutagenesis, the mutant shows 8.9fold higher 11alpha-hydroxylation activity compared to the wild-type enzyme) [Nguyen 2012]; A395W/G397K (site-directed mutagenesis, the mutant shows 11.5fold higher 11alpha-hydroxylation activity compared to the wild-type enzyme) [Nguyen 2012]; D217V/A395I (site-directed mutagenesis, the mutant shows higher regioselectivity for 11alpha-hydroxylation and increased catalytic efficiency compared to the wild-type enzyme) [Nguyen 2012]; M155I/F165L/A395I (site-directed mutagenesis, the mutant shows higher regioselectivity for 11alpha-hydroxylation and increased catalytic efficiency compared to the wild-type enzyme) [Nguyen 2012]; direction of the regioselectivity of the enzyme towards hydroxylation at position 11 in the C ring of the steroid through a combination of saturation mutagenesis and rational site-directed mutagenesis, with aid of data from a homology model of CYP106A2 containing docked progesterone, together with site-directed mutagenesis of active site residues. Distributions of amounts of monohydroxylated progesterone products (15beta-,11alpha-, 9alpha-, and 6beta-hydroxyprogesterone) in vivo of wild-type and mutant enzymes, overview [Nguyen 2012]; T247V/A395I (site-directed mutagenesis, the mutant shows higher regioselectivity for 11alpha-hydroxylation and increased catalytic efficiency compared to the wild-type enzyme) [Nguyen 2012]; T247W/A395W/G379K (site-directed mutagenesis, the mutant shows higher regioselectivity for 11alpha-hydroxylation and increased catalytic efficiency compared to the wild-type enzyme) [Nguyen 2012]
Variants in Priestia megaterium: T248V/A395I (site-directed mutagenesis, the mutant shows higher regioselectivity for 11alpha-hydroxylation and increased catalytic efficiency compared to the wild-type enzyme) [Nguyen 2012]; T89N/A106T/A395I/R409L (site-directed mutagenesis, the mutant shows higher regioselectivity for 11alpha-hydroxylation and increased catalytic efficiency compared to the wild-type enzyme) [Nguyen 2012]; T89N/A395I (site-directed mutagenesis, the mutant shows 11.8fold higher regioselectivity for 11alpha-hydroxylation and 24.4fold increased catalytic efficiency compared to the wild-type enzyme. The production of 15beta-hydroxyprogesterone decreases from 50.4% of the wild-type to 4.8% of mutant T89N/A395I enzyme, whereas that of 11alpha-hydroxyprogesterone increases from 27.7% to 80.9%) [Nguyen 2012]
Subunits in Priestia megaterium: x * 47500, SDS-PAGE [Nguyen 2012]
Molecular weight in Priestia megaterium: 47500 Da (x * 47500, SDS-PAGE) [Nguyen 2012]
Temperature optimum in Priestia megaterium: 30 °C (assay at) [Nguyen 2012]
Application in Priestia megaterium: synthesis (because of its capacity to hydroxylate steroids, CYP106A2 is an interesting candidate for industrial production of steroids or their intermediates. CYP106A2 is known as a 15beta-hydroxylase, but also shows minor 11alpha-hydroxylase activity for progesterone. 11alpha-Hydroxyprogesterone is an important pharmaceutical compound with anti-androgenic and blood-pressure-regulating activity) [Nguyen 2012]
Natural substrates and products in Aspergillus ochraceus: progesterone + NADPH + O2 -> 11alpha-hydroxyprogesterone + NADP+ + H2O (activity dependent upon NADPH and O2) [Jayanthi 1982]; progesterone + NADPH + O2 -> 11alpha-hydroxyprogesterone + NADP+ + H2O [Shibahara 1979, Ghosh 1981, Dutta 1999]; 17alpha-hydroxyprogesterone + AH2 + O2 -> 11alpha,17alpha-dihydroxyprogesterone + A + H2O [Gao 2017]
Substrates and products in Aspergillus ochraceus: progesterone + NADPH + O2 -> 11alpha-hydroxyprogesterone + NADP+ + H2O [Jayanthi 1982]; 11alpha-hydroxyprogesterone + NADPH + O2 -> 6beta,11alpha-dihydroxyprogesterone [Shibahara 1979]; 19-nortestosterone + NADPH + O2 -> 11alpha-hydroxy-19-nortestosterone + NADP+ + H2O [Shibahara 1979]; 11alpha-hydroxylase induced by progesterone or 19-nortestosterone is free from associated 6beta-hydroxylase or 17beta-hydroxysteroid dehydrogenase activity, but induction with 11alpha-hydroxyprogesterone yields an enzyme with both 6beta- and 11alpha-hydroxylase activity [Shibahara 1979]
Cofactors in Aspergillus ochraceus: cytochrome P450 [Jayanthi 1982, Ghosh 1981]; NADH (NADH is far less efficient than NADPH) [Jayanthi 1982]; NADPH [Jayanthi 1982]
Activators (+) in Aspergillus ochraceus: 11alpha-hydroxyprogesterone (induced by) [Shibahara 1979]; nortestosterone (induced by) [Shibahara 1979]; progesterone (best inducer) [Shibahara 1979]; cyanide [Ghosh 1981]; sodium-meta-periodate [Ghosh 1981]; corn steep liquor [Dutta 1999]; ethanol [Dutta 1999]; Isopropanol [Dutta 1999]; malt extract [Dutta 1999]; methanol [Dutta 1999]; n-butanol [Dutta 1999]; peptone [Dutta 1999]; phenol [Dutta 1999]; tryptone [Dutta 1999]
Inhibitors (-) in Aspergillus ochraceus: carbon monoxide [Jayanthi 1982]; cytochrome c [Jayanthi 1982]; Metyrapone [Jayanthi 1982, Ghosh 1981]; N-methyl maleimide [Jayanthi 1982]; p-chloromercuribenzoate [Jayanthi 1982]; SKF-525A [Jayanthi 1982]
Specific activity in Aspergillus ochraceus: 0.0484 µmol/min/mg (cytosol) [Jayanthi 1982]; 0.388 µmol/min/mg (microsomes) [Jayanthi 1982]
Localisation in Aspergillus ochraceus: cytosol [Jayanthi 1982]; microsome [Jayanthi 1982]
Source tissue in Aspergillus ochraceus: mycelium [Jayanthi 1982, Shibahara 1979, Dutta 1999]; conidium [Dutta 1999]
pH optimum in Aspergillus ochraceus: 7.7 [Jayanthi 1982]
Thermal stability in Aspergillus ochraceus: 30 °C (loses potency at higher temperatures) [Shibahara 1979]
Stability in Aspergillus ochraceus: immobilization often results in loss of enzyme activity [Dutta 1999]
Natural substrates and products in Rhizopus stolonifer: progesterone + NADPH + O2 -> 11alpha-hydroxyprogesterone + NADP+ + H2O [Jayanthi 1982, Hanisch 1980, Cresnar 1985, Broad 1986, Lenasi 1996, Dutta 1999]; progesterone + NADPH + O2 -> 11alpha-hydroxyprogesterone + NADP+ + H2O (necessary step in the synthesis of cortico-steroid hormones) [Bonnerjea 1988]; progesterone + NADPH + O2 -> 11alpha-hydroxyprogesterone + NADP+ + H2O (multicomponent monooxygenase system) [Kunic 2000]; 17alpha-hydroxyprogesterone + AH2 + O2 -> 11alpha,17alpha-dihydroxyprogesterone + A + H2O [Gao 2017]
Substrates and products in Rhizopus stolonifer: multi-enzyme complex contains cytochrome P450 and NADPH cytochrome c reductase [Bonnerjea 1988]; progesterone + NADPH + O2 -> 11alpha-hydroxyprogesterone + NADP+ + H2O [Bonnerjea 1988, Kunic 2000]
Cofactors in Rhizopus stolonifer: cytochrome P450 [Jayanthi 1982, Hanisch 1980, Cresnar 1985, Broad 1986, Lenasi 1996, Kunic 2000]
Inhibitors (-) in Rhizopus stolonifer: Metyrapone [Jayanthi 1982, Kunic 2000]; ketoconazole [Kunic 2000]
Localisation in Rhizopus stolonifer: cytosol [Jayanthi 1982, Lenasi 1996]; microsome [Jayanthi 1982, Cresnar 1985, Bonnerjea 1988]; membrane [Cresnar 1985, Broad 1986, Bonnerjea 1988, Kunic 2000]; endoplasmic reticulum [Broad 1986, Bonnerjea 1988]
Source tissue in Rhizopus stolonifer: mycelium [Jayanthi 1982, Cresnar 1985, Broad 1986, Lenasi 1996, Dutta 1999]; conidium [Dutta 1999]
Subunits in Rhizopus stolonifer: dimer (2 components, rhizoporedoxin and rhizoporedoxin reductase, DEAE-cellulose chromatography) [Cresnar 1985]
Temperature optimum in Rhizopus stolonifer: 22 °C [Lenasi 1996]
Stability in Rhizopus stolonifer: resistant to DNase [Lenasi 1996]
Purification in Rhizopus stolonifer: enzyme complex [Bonnerjea 1988]
Application in Rhizopus stolonifer: synthesis (membrane-associated enzymes catalyse several reactions of industrial interest, including steroid hydroxylation) [Broad 1986, Bonnerjea 1988]; synthesis (immobilisation of membrane-bound multi-enzyme complexes for industrial use) [Bonnerjea 1988]
Natural substrates and products in Rhizopus arrhizus: progesterone + NADPH + O2 -> 11alpha-hydroxyprogesterone + NADP+ + H2O [Jayanthi 1982]; 11-deoxycorticosterone + AH2 + O2 -> ? + A + H2O [Petric 2010]; 11-deoxycortisol + AH2 + O2 -> ? + A + H2O [Petric 2010]; progesterone + AH2 + O2 -> 11alpha-hydroxyprogesterone + A + H2O [Petric 2010]; testosterone + AH2 + O2 -> 11alpha-hydroxytestosterone + A + H2O [Petric 2010]; 16alpha,17-epoxyprogesterone + AH2 + O2 -> 11alpha-hydroxy-16alpha,17-epoxyprogesterone + A + H2O [Chen 2014]
Substrates and products in Rhizopus arrhizus: hydroxylations take place predominantly at 11alpha and 6beta positions of the steroid ring system [Petric 2010]
Cofactors in Rhizopus arrhizus: cytochrome P450 [Jayanthi 1982]
Expression in Rhizopus arrhizus: up-regulated (CYP509C12 expression is induced by progesterone) [Petric 2010]
Variants in Rhizopus arrhizus: gene CYP509C12, production of a recombinant Pichia pastoris engieered to coexpress gene CYP509C12, ecoding the enzyme with the NAD(P)H-dependent reductase also from Rhizopus oryzae, to improve electron transfer to CYP509C12 and thus increases the production of 11-hydroxyprogesterone by 7fold. The engineered strain displays total bioconversion of progesterone into 11alpha-hydroxyprogesterone and small amounts of 6beta-hydroxyprogesterone and is useful for biotechnologic applications [Petric 2010]
Cloning in Rhizopus arrhizus: gene CYP509C12, cloning from a cDNA library, DNA and amino acid sequence determination and analysis, phylogenetic analysis, and recombinant expression in Pichia pastoris, coexpression with NAD(P)H-dependent reductase also from Rhizopus oryzae, which improves electron transfer to CYP509C12 and thus increases the production of 11-hydroxyprogesterone by 7fold. The engineered strain displays total bioconversion of progesterone into 11alpha-hydroxyprogesterone and small amounts of 6beta-hydroxyprogesterone [Petric 2010]; expressed in Rhizopus nigericans [Chen 2014]
Substrates and products in Absidia caerulea: 16,17alpha-epoxyprogesterone + AH2 + O2 -> 11alpha-hydroxy-16,17alpha-epoxyprogesterone + A + H2O [Wang 2017]; the enzyme shows low activity on progesterone and no activities on testosterone and 11-deoxycortisol [Wang 2017]
Inhibitors (-) in Absidia caerulea: cycloheximide [Wang 2017]
Subunits in Absidia caerulea: x * 65000, SDS-PAGE [Wang 2017]
Cloning in Absidia caerulea: expressed in Pichia pastoris GS115 cells [Wang 2017]
Natural substrates and products in Aspergillus ochraceus NRRL 405: progesterone + NADPH + O2 -> 11alpha-hydroxyprogesterone + NADP+ + H2O (activity dependent upon NADPH and O2) [Jayanthi 1982]; progesterone + NADPH + O2 -> 11alpha-hydroxyprogesterone + NADP+ + H2O [Shibahara 1979]
Substrates and products in Aspergillus ochraceus NRRL 405: progesterone + NADPH + O2 -> 11alpha-hydroxyprogesterone + NADP+ + H2O [Jayanthi 1982]; 11alpha-hydroxyprogesterone + NADPH + O2 -> 6beta,11alpha-dihydroxyprogesterone [Shibahara 1979]; 19-nortestosterone + NADPH + O2 -> 11alpha-hydroxy-19-nortestosterone + NADP+ + H2O [Shibahara 1979]; 11alpha-hydroxylase induced by progesterone or 19-nortestosterone is free from associated 6beta-hydroxylase or 17beta-hydroxysteroid dehydrogenase activity, but induction with 11alpha-hydroxyprogesterone yields an enzyme with both 6beta- and 11alpha-hydroxylase activity [Shibahara 1979]
Natural substrates and products in Rhizopus arrhizus RA 99-880: 11-deoxycorticosterone + AH2 + O2 -> ? + A + H2O [Petric 2010]; 11-deoxycortisol + AH2 + O2 -> ? + A + H2O [Petric 2010]; progesterone + AH2 + O2 -> 11alpha-hydroxyprogesterone + A + H2O [Petric 2010]; testosterone + AH2 + O2 -> 11alpha-hydroxytestosterone + A + H2O [Petric 2010]
Substrates and products in Rhizopus arrhizus RA 99-880: hydroxylations take place predominantly at 11alpha and 6beta positions of the steroid ring system [Petric 2010]
Natural substrates and products in Aspergillus ochraceus TS: progesterone + NADPH + O2 -> 11alpha-hydroxyprogesterone + NADP+ + H2O (activity dependent upon NADPH and O2) [Jayanthi 1982]; progesterone + NADPH + O2 -> 11alpha-hydroxyprogesterone + NADP+ + H2O [Ghosh 1981, Dutta 1999]
Substrates and products in Aspergillus ochraceus TS: progesterone + NADPH + O2 -> 11alpha-hydroxyprogesterone + NADP+ + H2O [Jayanthi 1982]
Substrates and products in Absidia caerulea AS3.65: 16,17alpha-epoxyprogesterone + AH2 + O2 -> 11alpha-hydroxy-16,17alpha-epoxyprogesterone + A + H2O [Wang 2017]; the enzyme shows low activity on progesterone and no activities on testosterone and 11-deoxycortisol [Wang 2017]
Natural substrates and products in Aspergillus ochraceus G8: progesterone + NADPH + O2 -> 11alpha-hydroxyprogesterone + NADP+ + H2O [Dutta 1999]
Natural substrates and products in Rhizopus arrhizus CICC 40467: 16alpha,17-epoxyprogesterone + AH2 + O2 -> 11alpha-hydroxy-16alpha,17-epoxyprogesterone + A + H2O [Chen 2014]
Natural substrates and products in Aspergillus ochraceus CICC41473 / Beauveria bassiana / Beauveria bassiana ACCC30728 / Cunninghamella elegans / Cunninghamella elegans CICC40250 / Metarhizium anisopliae / Metarhizium anisopliae ACCC30194 / Rhizopus stolonifer CGMCC33900: 17alpha-hydroxyprogesterone + AH2 + O2 -> 11alpha,17alpha-dihydroxyprogesterone + A + H2O [Gao 2017]

Enzyme: EC 1.14.99.14: progesterone 11alpha-monooxygenase.
Synonyms: CYP106A2, progesterone 11alpha-hydroxylase
KEGG pathways: Steroid hormone biosynthesis
Protein in Priestia megaterium: studied in [Shibahara 1979]; cyp106A2 (Q06069) [Nguyen 2012]
Names used in Priestia megaterium: CYP106A2 [Nguyen 2012]
Protein in Aspergillus ochraceus: studied in [Jayanthi 1982, Shibahara 1979, Ghosh 1981, Dutta 1999, Gao 2017]
Protein in Rhizopus stolonifer: studied in [Jayanthi 1982, Lenasi 1996, Dutta 1999, Kunic 2000, Gao 2017]; ATCC 6277b [Hanisch 1980, Cresnar 1985, Broad 1986, Bonnerjea 1988]
Protein in Rhizopus arrhizus: studied in [Jayanthi 1982, Chen 2014]; gene CYP509C12 [Petric 2010]
Protein in Absidia caerulea: A0A173GQ95 [Wang 2017]
Names used in Absidia caerulea: CYP5311B1 [Wang 2017]; steroid 11alpha-hydroxylase [Wang 2017]
Protein in Aspergillus ochraceus NRRL 405: studied in [Jayanthi 1982, Shibahara 1979]
Protein in Rhizopus arrhizus RA 99-880: gene CYP509C12 [Petric 2010]
Protein in Aspergillus ochraceus TS: studied in [Jayanthi 1982, Ghosh 1981, Dutta 1999]
Protein in Absidia caerulea AS3.65: A0A173GQ95 [Wang 2017]
Protein in Aspergillus ochraceus G8: studied in [Dutta 1999]
Protein in Rhizopus arrhizus CICC 40467: studied in [Chen 2014]
Protein in Aspergillus ochraceus CICC41473 / Beauveria bassiana / Beauveria bassiana ACCC30728 / Cunninghamella elegans / Cunninghamella elegans CICC40250 / Metarhizium anisopliae / Metarhizium anisopliae ACCC30194 / Rhizopus stolonifer CGMCC33900: studied in [Gao 2017]

References:
[Jayanthi 1982] Jayanthi, C.R.; Madyastha, P.; Madyastha, K.M. Microsomal 11alpha-hydroxylation of progesterone in Aspergillus ochraceus: Part I: Characterization of the hydroxylase system (1982), Biochem. Biophys. Res. Commun., 106, 1262-1268.
[Shibahara 1979] Shibahara, M.; Moody, J.A.; Smith, L.L. Microbial hydroxylations. V. 11alpha-hydroxylation of progesterone by cell-free preparations of Aspergillus ochraceus (1979), Biochim. Biophys. Acta, 202, 172-179.
[Hanisch 1980] Hanisch, W.H.; Dunnill, P. Regeneration of the progesterone 11alpha-hydroxylase of Rhizopus nigricans by the use of periodate (1980), Biotechnol. Lett., 2, 123-126.
[Ghosh 1981] Ghosh, D.; Samanta, T.B. 11alpha-Hydroxylation of progesterone by cell free preparation of Aspergillus ochraceus TS (1981), J. Steroid Biochem., 14, 1063-1067.
[Cresnar 1985] Cresnar, B.; Breskvar, K.; Hudnik-Plevnik, T. Resolution and reconstitution of the NADPH-cytochrome c (P-450) reductase induced by progesterone in Rhizopus nigricans (1985), Biochem. Biophys. Res. Commun., 133, 1057-1063.
[Broad 1986] Broad, D.F.; Pontin, S.; Dunnill, P. Studies for the large scale isolation of membrane-associated progesterone 11alpha-hydroxylase:enzyme stability in Rhizopus nigricans ATCC 6277b cells (1986), Enzyme Microb. Technol., 9, 546-548.
[Bonnerjea 1988] Bonnerjea, J.; Pontin, S.; Hoare, M.; Dunnill, P. Poly(ethylene glycol) precipitation and two aquaeous-phase separation of progesterone 11-alpha hydroxylase from Rhizopus nigricans (1988), Appl. Microbiol. Biotechnol., 27, 362-365.
[Lenasi 1996] Lenasi, H.; Hudnik-Plevnik, T. Identification and partial characterization of cytosolic progesterone-binding sites in the filamentous fungus Rhizopus nigricans (1996), Arch. Biochem. Biophys., 330, 80-86.
[Dutta 1999] Dutta, T.K.; Samanta, T.B. Bioconversion of progesterone by the activated immobilized conidia of Aspergillus ochraceus TS (1999), Curr. Microbiol., 39, 309-312.
[Kunic 2000] Kunic, B.; Makovec, T.; Breskvar, K. Comparison of two monooxygenase systems with cytochrome P450 in filamentous fungus Rhizopus nigricans (2000), Pflugers Arch., 439, R107-108.
[Petric 2010] Petric, S.; Hakki, T.; Bernhardt, R.; Zigon, D.; Cresnar, B. Discovery of a steroid 11alpha-hydroxylase from Rhizopus oryzae and its biotechnological application (2010), J. Biotechnol., 150, 428-437.
[Nguyen 2012] Nguyen, K.T.; Virus, C.; Guennewich, N.; Hannemann, F.; Bernhardt, R. Changing the regioselectivity of a P450 from C15 to C11 hydroxylation of progesterone (2012), ChemBioChem, 13, 1161-1166.
[Chen 2014] Chen, X.; Luo, X.; Cao, F.; Zhu, T.; Fan, Y.; Jia, X.; Shen, Y. Molecular cloning, expression of CPR gene from Rhizopus oryzae into Rhizopus nigericans and its application in the 11alpha-hydroxylation of 16alpha, 17-epoxy-progesterone (2014), Enzyme Microb. Technol., 66, 28-34 .
[Wang 2017] Wang, R.; Sui, P.; Hou, X.; Cao, T.; Jia, L.; Lu, F.; Singh, S.; Wang, Z.; Liu, X. Cloning and identification of a novel steroid 11alpha-hydroxylase gene from Absidia coerulea (2017), J. Steroid Biochem. Mol. Biol., 171, 254-261 .
[Gao 2017] Gao, Q.; Qiao, Y.; Shen, Y.; Wang, M.; Wang, X.; Liu, Y. Screening for strains with 11alpha-hydroxylase activity for 17alpha-hydroxy progesterone biotransformation (2017), Steroids, 124, 67-71 .